Automatic matches of the figure's words to Homo sapiens gene names (unchecked): BDNF, ARC, CDH2, CTNNB1

Caption: Regulation of homeostatic AMPAR trafficking and turnover. Multiple functional molecules and signaling cascades are involved in the homeostatic up- or downregulation induced by prolonged activitydeprivation or overactivation, respectively. Elevated synaptic activation stimulates the expression of an immediate-early gene product, Arc, which, together with endophilin and dynamin, promotes AMPAR internalization. This process also requires the association of AMPARs with PICK1, and Nedd4-mediated receptor ubiquitination and proteasomal degradation (left panel). Under activity deprivation, varied signaling cascades are implicated in AMPAR trafficking and synaptic localization. Activation of TNFR1 by glia-derived TNFα, or PI3K pathway by BDNF/TrKBR and TNFR1 signaling, significantly enhances the postsynaptic AMPAR levels. β3 integrin signaling inhibits the activity of RAP1, which is known to enhance AMPAR degradation. Also, calcium influx through the inactivity-induced GluA2-lacking AMPARs (Cp-AMPAR) activates the CaMKII pathway, causing AMPAR phosphorylation and insertion. In addition, retinoic acid receptor α (RARα) and FMRP mediate AMPAR local synthesis in postsynaptic domain during activity deprivation-induced upscaling (right panel).
Paper: AMPA Receptor Trafficking in Homeostatic Synaptic Plasticity: Functional Molecules and Signaling Cascades. Guan Wang, et al. Neural Plast. 2012;2012:825364. PMC3359728, Figure 3
Pathway figure: Regulation of homeostatic AMPAR trafficking and turnover
